Organism: Homo sapiens
Modification: phosphorylation

Substrates and sites (the sources may list a subunit or partner of the modifying enzyme):
1. GPSM2: Thr457 [PhosphoSite, SIGNOR; PMID 20589935]
2. H3C3: Ser11 [PhosphoSite, SIGNOR; PMID 16982762]
3. JUN: Ser63 [PhosphoSite, REACH, RLIMS-P, SIGNOR, Sparser; PMID 26745678, 32277233]; Ser73 [PhosphoSite, REACH, RLIMS-P, SIGNOR, Sparser; PMID 26745678, 32277233]
4. MAPK14: Thr180 [KEA; PMID 12758252]; Tyr182 [KEA; PMID 15659558]
5. PRC1: Thr481 [HPRD, PhosphoSite, REACH, RLIMS-P, Sparser, phosphoELM; PMID 17512944]
6. PRDX1: Ser32 [PhosphoSite, REACH, RLIMS-P, SIGNOR, Sparser; PMID 20647304, 30678096]
7. PTEN: Ser380 [REACH, RLIMS-P, SIGNOR, Sparser; PMID 24012691]
8. TP53RK: Ser250 [PhosphoSite, REACH, RLIMS-P, Sparser; PMID 28412249, 29904102, 33547416]
9. ULK1: Ser469 [PhosphoSite, REACH, SIGNOR; PMID 32033142, 31378785]; Ser495 [PhosphoSite, REACH, SIGNOR; PMID 32033142, 31378785]; Ser533 [PhosphoSite, REACH, SIGNOR; PMID 32033142, 31378785]

Enzyme: PBK
Protein name: Lymphokine-activated killer T-cell-originated protein kinase